Automatic matches of the figure's words to Homo sapiens gene names (unchecked): PROS1, PIK3CA, PIK3CB, PIK3CD, PIK3CG, PIK3R3, PIK3R4, PIK3R5, PIK3R6, PIK3R1, PIK3R2, CUX1, SART3, AKT1, AKT2, AKT3, ANLN, CD2AP, NPHS1, KIRREL1, ACTA1, ACTA2, ACTB, ACTC1, ACTG1, ACTG2, CDKN1C, CORO1A, H3P47, CDKN1A, TCEAL1, NSG1, H3P16, IFI27, PSMD9, ZNRD2, DCTN6, TMED7, H3P23

Caption: (A) PI3K signaling is vital for the maintenance of podocyte identity, structure, survival, and function. The PI3K/AKT signaling pathway and its downstream effectors regulate actin cytoskeletal dynamics and survival signaling via slit diaphragm proteins such as CD2AP, Nephrin, NEPH1, and podocin. (B) Derangements of PI3K signaling can lead to podocyte dysfunction and the loss of slit diaphragm integrity. The somatic gain-of-function mutation, p.H1047R, drives hyperactivation of p110α, podocyte hyperplasia, dedifferentiation, loss of slit diaphragm protein expression, and the loss of glomerular integrity. (C) Yamaguchi et al. (21) demonstrated that BYL719 (alpelisib) effectively reduced podocyte PI3K activation and glomerular injury in a patient with proliferative glomerulonephritis caused by the p.H1047R mutation and in experimental models of proliferative glomerulonephritis
Paper: Genetic insights into the mechanisms of proliferative glomerulonephritis. Gentzon Hall, et al. J Clin Invest. 2024 Aug 1;134(15). PMC11291265, F1
Pathway figure: PI3K signaling in podocyte health and disease
